Regulon: IolR regulon
Species: Arthrobacter chlorophenolicus A6
Database: RegPrecise 3
Biological process: Inositol utilization
Regulator family: GntR/Others
Regulator locus tag: Achl_0958
Regulog: IolR - Micrococcineae
Regulator type: Transcription factor
Size: 19 genes in 6 operons
Method: comparative genomics reconstruction; positions are relative to the first gene's start codon

Regulated operons:
- yodA. Site: AGTATGTCAGTACAAACT at -35 (score 5.3). Genes: yodA (Achl_0936): Putative 4-Oxalocrotonate tautomerase.
- iolTA-iolTB-iolTC. Site: CTATTGACAGGACAAACT at -137 (score 4.8). Genes: iolTA (Achl_0113): Inositol ABC transport system sugar-binding protein; iolTB (Achl_0114): Inositol ABC transport system permease protein; iolTC (Achl_0115): Inositol ABC transport system ATP-binding protein.
- iolY-iolT-iolE-iolG. Site: GGATTGACAGGACAAAGT at -122 (score 4.7). Genes: iolY (Achl_0117): inositol 2-dehydrogenase; iolT (Achl_0118): Myo-inositol transporter, MFS family; iolE (Achl_0119): Inosose dehydratase (EC 4.2.1.44); iolG (Achl_0120): Myo-inositol 2-dehydrogenase (EC 1.1.1.18).
- iolC-iolJ-iolD-iolA-iolE-iolG-iolH-iolT. Sites: AGTATGTCAGTACAAACC at -140 (score 5); CCTTTGACAGGACATTCG at -124 (score 4.7). Genes: iolC (Achl_0937): 5-keto-2-deoxygluconokinase (EC 2.7.1.92); iolJ (Achl_0938): 5-keto-2-deoxy-D-gluconate-6 phosphate aldolase (EC 4.1.2.29); iolD (Achl_0939): Epi-inositol hydrolase (EC 3.7.1.-); iolA (Achl_0940): Methylmalonate-semialdehyde dehydrogenase (EC 1.2.1.27); iolE (Achl_0941): Inosose dehydratase (EC 4.2.1.44); iolG (Achl_0942): Myo-inositol 2-dehydrogenase (EC 1.1.1.18); iolH (Achl_0943): myo-inositol catabolism sugar-phosphate epimerase; iolT (Achl_0944): Myo-inositol transporter, MFS family.
- iolR-iolB. Sites: CTAATGTCAGAACAATTT at -185 (score 4.6); AGTATGTCCTATCAAGAG at -90 (score 4.4). Genes: iolR (Achl_0958): Inositol utilization transcriptional regulator, GntR family; iolB (Achl_0957): 5-deoxy-glucuronate isomerase (EC 5.3.1.-).
- iolR2. Site: ACTTTGTCCTGTCAATCC at -32 (score 4.7). Genes: iolR2 (Achl_0116): Transcriptional regulator for inositol utilization, LacI family.
